# PDXP
Organism: Homo sapiens
Modification: dephosphorylation
Protein name: Chronophin

Substrates and sites (the sources may list a subunit or partner of the modifying enzyme):
1. MDM2: Ser166 [SIGNOR; PMID 33414453]